Left side:
- 17-hydroxy-3-oxochol-4-en-22-oyl-CoA [17-hydroxy-3-oxopregn-4-en-20-carboxy-CoA(4−)]: CHEBI:86028; formula C43H62N7O19P3S, charge -4; SMILES C[C@H](C(=O)SCCNC(=O)CCNC(=O)[C@H](O)C(C)(C)COP(=O)([O-])OP(=O)([O-])OC[C@H]1O[C@@H](n2cnc3c(N)ncnc32)[C@H](O)[C@@H]1OP(=O)([O-])[O-])C1(O)CC[C@H]2[C@@H]3CCC4=CC(=O)CC[C@]4(C)[C@H]3CC[C@@]21C
Right side:
- androst-4-ene-3,17-dione: CHEBI:16422; formula C19H26O2, charge 0; SMILES C[C@]12CCC(=O)C=C1CC[C@@H]1[C@@H]2CC[C@]2(C)C(=O)CC[C@@H]12
- propanoyl-CoA [propionyl-CoA(4−)]: CHEBI:57392; formula C24H36N7O17P3S, charge -4; SMILES CCC(=O)SCCNC(=O)CCNC(=O)[C@H](O)C(C)(C)COP(=O)([O-])OP(=O)([O-])OC[C@H]1O[C@@H](n2cnc3c(N)ncnc32)[C@H](O)[C@@H]1OP(=O)([O-])[O-]
Reaction SMILES (left to right): [H][C@@]12CCC3=CC(=O)CC[C@]3(C)[C@@]1([H])CC[C@]1(C)C(O)([C@]([H])(C)C(=O)SCCNC(=O)CCNC(=O)[C@H](O)C(C)(C)COP(=O)([O-])OP(=O)([O-])OC[C@H]3O[C@@H](N4C=NC5=C4N=CN=C5N)[C@H](O)[C@@H]3OP(=O)([O-])[O-])CC[C@@]21[H]>>[H][C@@]12CCC3=CC(=O)CC[C@]3(C)[C@@]1([H])CC[C@]1(C)C(=O)CC[C@@]21[H].CCC(=O)SCCNC(=O)CCNC(=O)[C@H](O)C(C)(C)COP(=O)([O-])OP(=O)([O-])OC[C@H]1O[C@@H](N2C=NC3=C2N=CN=C3N)[C@H](O)[C@@H]1OP(=O)([O-])[O-]
Status: approved, chemically balanced.

Enzymes curated in Swiss-Prot (2 proteins, 2 organisms):
- Mycobacterium tuberculosis (strain ATCC 25618 / H37Rv): ltp2, 17-hydroxy-3-oxo-4-pregnene-20-carboxyl-CoA lyase (I6Y3T7; physiological direction left-to-right; experimental; PMID:29109182, PMID:31568719)
- Thermomonospora curvata (strain ATCC 19995 / DSM 43183 / JCM 3096 / KCTC 9072 / NBRC 15933 / NCIMB 10081 / Henssen B9): ltp2, Steroid side-chain-cleaving aldolase (D1AB74; experimental; PMID:31209106)

Literature: PMID:22045806

These participants make up RHEA:46648: 17-hydroxy-3-oxochol-4-en-22-oyl-CoA = androst-4-ene-3,17-dione + propanoyl-CoA
